Curated chemical-gene interactions, Comparative Toxicogenomics Database
Organism: Gallus gallus

Effects on cell and tissue processes:
- [[Aminolevulinic Acid co-treated with Glutethimide] results in increased porphyrin-containing compound biosynthetic process] which results in increased abundance of the compound, in Hepatocytes, Cells, Cultured (PMID 2759551)
- [Aminolevulinic Acid results in increased porphyrin-containing compound biosynthetic process] which results in increased abundance of the compound, in Hepatocytes, Cells, Cultured (PMID 2759551)
- [[ferric nitrilotriacetate co-treated with Glutethimide] results in increased porphyrin-containing compound biosynthetic process] which results in increased abundance of the compound, in Hepatocytes, Cells, Cultured (PMID 2759551)
- [Glutethimide results in increased porphyrin-containing compound biosynthetic process] which results in increased abundance of the compound, in Hepatocytes, Cells, Cultured (PMID 2759551)

Compound: coproporphyrin III (MeSH C026971)
